Pathway: (R)-pantothenate biosynthesis
Organism: Brucella abortus biovar 1 (strain 9-941)

Class: Cofactor biosynthesis

Sub-pathway: (R)-pantoate from 3-methyl-2-oxobutanoate
Step 1 of 2: 3-methyl-2-oxobutanoate hydroxymethyltransferase, gene panB (BruAb1_0356), UniProt Q57F29, EC 2.1.2.11
  (6R)-5,10-methylene-5,6,7,8-tetrahydrofolate + 3-methyl-2-oxobutanoate + H2O = 2-dehydropantoate + (6S)-5,6,7,8-tetrahydrofolate [RHEA:11824]
  Cofactors: Mg(2+)
  Location: Cytoplasm
  Function: Catalyzes the reversible reaction in which hydroxymethyl group from 5,10-methylenetetrahydrofolate is transferred onto alpha-ketoisovalerate to form ketopantoate.
  Evidence for the pathway: by sequence model

Sub-pathway: (R)-pantothenate from (R)-pantoate and beta-alanine
Step 1 of 1: Pantothenate synthetase, gene panC (BruAb1_0355), UniProt Q57F30, EC 6.3.2.1
  (R)-pantoate + beta-alanine + ATP = (R)-pantothenate + AMP + diphosphate + H(+) [RHEA:10912]
  Location: Cytoplasm
  Function: Catalyzes the condensation of pantoate with beta-alanine in an ATP-dependent reaction via a pantoyl-adenylate intermediate.
  Evidence for the pathway: by sequence model
